Ortholog: major structural subunit of bundle-forming pilus
KEGG ortholog K12810
Symbol: bfpA

Pathways:
Pathogenic Escherichia coli infection (map05130)

References:
Giron JA et al. An inducible bundle-forming pilus of enteropathogenic Escherichia coli. Science 254:710-3 (1991) PMID:1683004
